# two-component system, OmpR family, response regulator RegX3
KEGG ortholog K07776
Symbol: regX3

Pathways
- Two-component system (map02020)

Functional classification
- KEGG Orthology (KO) > Brite Hierarchies > Protein families: signaling and cellular processes > Two-component system
- Two-component system > OmpR family > SenX3-RegX3 (phosphate starvation response)

Genes in model organisms
- Mycobacterium tuberculosis H37Rv: regX3

Cross-references
- COG: COG0745
- GO: 0000156

References
- Parish T et al. The senX3-regX3 two-component regulatory system of Mycobacterium tuberculosis is required for virulence. Microbiology 149:1423-35 (2003) doi:10.1099/mic.0.26245-0
- Glover RT et al. The two-component regulatory system senX3-regX3 regulates phosphate-dependent gene expression in Mycobacterium smegmatis. J Bacteriol 189:5495-503 (2007) doi:10.1128/JB.00190-07
